Organism: Homo sapiens

Regulation collected from pathway and interaction resources:
- AR (Androgen receptor) regulates transcription of [this gene product] [HTRIdb; PMID 20610535]
- FOXP3 (Forkhead box protein P3) regulates transcription of [this gene product] [HTRIdb; PMID 20554955]
- Binding partners, no direction known: SLU7 [HINT, HPRD, IntAct, SPIKE; PMID 33961781, 34133714, 16189514, 22365833, 25416956]

Intercellular roles and location: intracellular

Target: PPIL3
Identifier: Q9H2H8
Protein name: Peptidyl-prolyl cis-trans isomerase-like 3